EC 3.1.3.64, phosphatidylinositol-3-phosphatase (SABIO-RK enzyme)
Other names: 1-phosphatidyl-1D-myo-inositol-3-phosphate 3-phosphohydrolase; inositol-1,3-bisphosphate 3-phosphatase; inositol 1,3-bisphosphate phosphatase; inositol-polyphosphate 3-phosphatase; D-myo-inositol-1,3-bisphosphate 3-phosphohydrolase; phosphatidyl-3-phosphate 3-phosphohydrolase
Class: Hydrolases > Acting on ester bonds > Phosphoric monoester hydrolases

Reactions measured:
- H2O + Phosphatidylinositol 3-phosphate <-> Phosphate + Phosphatidylinositol
- H2O + D-myo-Inositol 1,3-bisphosphate <-> Phosphate + 1D-myo-Inositol 1-phosphate
- H2O + 1-Phosphatidyl-1D-myo-inositol 3-phosphate <-> Phosphate + 1-Phosphatidyl-D-myo-inositol